IHH
Organism: Homo sapiens
Protein name: Indian hedgehog protein

Ligands in cell-cell communication lists:
1. HHIP (Hedgehog-interacting protein): listed by HPMR (via LIANA); most lists have ligand and receptor the other way round